MNXR154245: Acyl CoA dehydrogenase cis dodedec 5 enoyl CoA C121d5

Reaction: Trans cis dodedeca 2 5 dienoyl CoA + FADH2 = Cis dodedec 5 enoyl CoA + FAD
Not balanced or not checked.
Compounds:
- Trans cis dodedeca 2 5 dienoyl CoA (MNXM1092825; biggM:dde2coa)
- FADH2 (MNXM1105762; chebi:58307), C27H33N9O15P2, charge -2, SMILES CC1=CC2=C(C=C1C)N(C[C@H](O)[C@H](O)[C@H](O)COP(=O)([O-])OP(=O)([O-])OC[C@H]1O[C@@H](N3C=NC4=C3N=CN=C4N)[C@H](O)[C@@H]1O)C1=C(N2)C(=O)NC(=O)N1
- Cis dodedec 5 enoyl CoA (MNXM1092827; biggM:ddecoa)
- FAD (MNXM1364149; chebi:57692), C27H33N9O15P2, charge 0, SMILES CC1=CC2=C(C=C1C)N(C[C@H](O)[C@H](O)[C@H](O)COP(=O)(O)OP(=O)(O)OC[C@H]1O[C@@H](N3C=NC4=C3N=CN=C4N)[C@H](O)[C@@H]1O)C1=NC(=O)NC(=O)C1=N2

The same reaction in each source database:
- BiGG ACOAD25f (Acyl CoA dehydrogenase cis dodedec 5 enoyl CoA C121d5): Flavin adenine dinucleotide reduced + Trans cis dodedeca 2 5 dienoyl CoA = Flavin adenine dinucleotide oxidized + Cis dodedec 5 enoyl CoA
